# Photoreceptor outer segment membrane
Organism: Homo sapiens
Source: UniProt location, location

Members (6):
- ATP8A2, GUCY2D, GUCY2F, IMPG2, RCVRN, ROM1